MNXR149368: 7-deoxyloganate,[reduced NADPH---hemoprotein reductase]:oxygen oxidoreductase (7alpha-hydroxylating)

Reaction: loganate (MNXM2252) + [Oxidized NADPH---hemoprotein reductase] (MNXM729103) + H2O (WATER) = 7-deoxyloganate (MNXM5578) + [Reduced NADPH---hemoprotein reductase] (MNXM728239) + O2 (MNXM735438)
Not balanced or not checked.
EC numbers: 1.14.14.85 (7-deoxyloganate 7-hydroxylase)

The same reaction in each source database:
- KEGG R05832 (7-deoxyloganate,[reduced NADPH---hemoprotein reductase]:oxygen oxidoreductase (7alpha-hydroxylating)): 7-Deoxyloganate + [Reduced NADPH---hemoprotein reductase] + Oxygen <=> Loganate + [Oxidized NADPH---hemoprotein reductase] + H2O
